MNXR164704: reaction in the MetaNetX namespace

Reaction: Chaxamycin A, rel- + S-adenosyl-L-homocysteine + H(+) = S-adenosyl-L-methionine + 3-demethylchaxamycin A
Mass and charge balanced.
Compounds:
- Chaxamycin A, rel- (MNXM103722; chebi:69809), C35H45NO10, charge 0, SMILES CC1=C(O)C2=C3C(=O)C(C)=C(NC(=O)/C=C\C=C\[C@H](C)[C@H](O)[C@@H](C)[C@@H](O)[C@@H](C)[C@H](O)[C@H](C)[C@@H](O)[C@@H](C)/C=C(\C)C2=O)C(=O)C3=C1O
- S-adenosyl-L-homocysteine (MNXM1102167; chebi:57856), C14H20N6O5S, charge 0, SMILES NC1=NC=NC2=C1N=CN2[C@@H]1O[C@H](CSCC[C@H]([NH3+])C(=O)[O-])[C@@H](O)[C@H]1O
- H(+) (MNXM1; mnx:PROTON), H, charge 1, SMILES [H+]
- S-adenosyl-L-methionine (MNXM1363767; chebi:59789), C15H23N6O5S, charge 1, SMILES C[S+](CC[C@H]([NH3+])C(=O)[O-])C[C@H]1O[C@@H](N2C=NC3=C2N=CN=C3N)[C@H](O)[C@@H]1O
- 3-demethylchaxamycin A (MNXM819275; metacycM:CPD-21907), C34H43NO10, charge 0, SMILES CC1=C(O)C2=C3C(=O)C=C(NC(=O)/C=C\C=C\[C@H](C)[C@H](O)[C@@H](C)[C@@H](O)[C@@H](C)[C@H](O)[C@H](C)[C@@H](O)[C@@H](C)/C=C(\C)C(=O)C3=C1O)C2=O
EC numbers: 2.1.1

The same reaction in each source database:
- MetaCyc RXN-20283: S-adenosyl-L-methionine + 3-demethylchaxamycin A => S-adenosyl-L-homocysteine + chaxamycin A + H+
